iECSF_1327: purine metabolism
Organism: Escherichia coli SE15
1 reaction and 1 gene.

1. Deoxyadenylate kinase (DADK_copy2), EC 2.7.4.11, 2.7.4.13, 2.7.4.3
   ATP + DAMP <-> ADP + DADP  (cytosol)
   Genes: ECSF_0434